Relations of Homo sapiens PHKG1 in Comparative Toxicogenomics Database, through Pathway Commons

PHKG1 is affected by (-)-epigallocatechin 3-gallate [PMID 22079256]; 4,4'-sulfonyldiphenol [PMID 31121516]; Licochalcone B [PMID 33647349]; N(alpha)-methyl-L-tryptophan [PMID 31054353]; aristolochic acid A [PMID 33212167]; benzo[a]pyrene [PMID 27901495]; bisphenol F [PMID 31121516]; potassium chromate [PMID 22079256]; prothioconazole [PMID 35048155].